Pathway figure: Summary of intrinsic apoptotic pathway
Paper: Role of Mitochondria in Cancer Stem Cell Resistance. José Manuel García-Heredia, et al. Cells. 2020 Jul;9(7):1693. PMC7407626, F4
Automatic matches of the figure's words to Homo sapiens gene names (unchecked): PAF1, C2, BAX

Caption: Summary of intrinsic apoptotic pathway. BCL-2, as antiapoptotic protein, inhibits the formation of pores by BAX/BAK that allow cytochrome c release to the cytoplasm, where it interacts with Apaf-1 to constitute apoptosome, allowing caspase cascade. Drugs targeting apoptosis comprise dissipaters of mitochondrial membrane potential (ΔΨm) or BCL-2 inhibitors (blue lines) or molecules enhancing formation of BAX/BAK pores (red arrow).
